mcoln1b (ZFIN:ZDB-GENE-130514-1)
Organism: Danio rerio
Type: Gene Ontology causal activity model

Annotated activities:
- mcoln1b acts causally upstream of or within autophagy [genetic interaction: PMID 28449103]
- mcoln1b acts causally upstream of or within retina homeostasis [genetic interaction: PMID 28449103]
- mcoln1b acts causally upstream of or within neuromast hair cell development [genetic interaction: PMID 28449103]
Other statements:
- mcoln1b (located in late endosome) [direct assay: PMID 23585356]
- mcoln1b (located in lysosome) [direct assay: PMID 23585356]